MNXR173704: oleate,NADPH:oxygen oxidoreductase (18-hydroxylating)

Reaction: (9Z)-octadecenoate (MNXM1364393) + H(+) (MNXM1) + O2 (MNXM735438) + NADPH (MNXM738702) = 18-hydroxy-(9Z)-octadecenoate (MNXM5428) + NADP(+) (MNXM5) + H2O (WATER)
Mass and charge balanced.
Compounds:
- (9Z)-octadecenoate (MNXM1364393; chebi:30823), C18H33O2, charge -1, SMILES CCCCCCCC/C=C\CCCCCCCC(=O)[O-]
- H(+) (MNXM1; mnx:PROTON), H, charge 1, SMILES [H+]
- O2 (MNXM735438; chebi:15379), O2, charge 0, SMILES O=O
- NADPH (MNXM738702; chebi:57783), C21H26N7O17P3, charge -4, SMILES NC(=O)C1=CN([C@@H]2O[C@H](COP(=O)([O-])OP(=O)([O-])OC[C@H]3O[C@@H](N4C=NC5=C4N=CN=C5N)[C@H](OP(=O)([O-])[O-])[C@@H]3O)[C@@H](O)[C@H]2O)C=CC1
- 18-hydroxy-(9Z)-octadecenoate (MNXM5428; chebi:78424), C18H33O3, charge -1, SMILES O=C([O-])CCCCCCC/C=C\CCCCCCCCO
- NADP(+) (MNXM5; chebi:58349), C21H25N7O17P3, charge -3, SMILES NC(=O)C1=CC=C[N+]([C@@H]2O[C@H](COP(=O)([O-])OP(=O)([O-])OC[C@H]3O[C@@H](N4C=NC5=C4N=CN=C5N)[C@H](OP(=O)([O-])[O-])[C@@H]3O)[C@@H](O)[C@H]2O)=C1
- H2O (WATER; mnx:WATER), H2O, charge 0, SMILES [H]O[H]
EC numbers: 1.14.-.-

The same reaction in each source database:
- ModelSEED rxn16290 (oleate,NADPH:oxygen oxidoreductase (18-hydroxylating); R09452): NADPH + O2 + H+ + Oleate = H2O + NADP + 18-Hydroxyoleate
